Automatic matches of the figure's words to Homo sapiens gene names (unchecked): JAK1, CD86, GSK3B, CD160, TSC2, SELP, MTOR, RHEB, TXNIP, ROS1
Automatic matches of the figure's words to Mus musculus gene names (unchecked): Jak1, Cd86, Gsk3b, Cd160, Tsc2, Selp, Mtor, Rheb, Txnip, Ros1

Caption: Functional alterations and HSC aging mechanisms. Aging negatively affects HSC functions, including decreasing self-renewal ability and myeloid/platelet-biased differentiation and impairing implantation ability. The intrinsic mechanisms are illustrated at the gene level, signaling pathway level, and epigenetic level. HSC aging is accompanied by some cell surface markers being upregulated with age (such as CD28, CD38, CD41, CD47, CD62, CD 69, CD74, and CD81) and some being downregulated with age (such as CD27, CD34, CD37, CD44, CD48, CD52, CD63, CD79b, CD86, CD97, CD97b, and CD160). Furthermore, aged HSCs show different expression levels of specific genes. For example, Amp3, Anxa7, Ap3b1, SELP, Egr1, Arhgef12, and Cbfa2t1h are upregulated, and Flt3, Xab2, Rad52, Xrcc1, Sox17, Bcl11b, and Blnk are downregulated. In addition, some signaling pathways are activated/repressed during HSC aging, including the JAK/STAT-NF-κB-mTOR pathway, TGF-β pathway, Wnt pathway, and ROS and UPRmtpathway. Age-related epigenetic regulation includes DNMT1, DNMT3A, DNMT3B, H3K4me3, and H3K27me3. Extrinsic mechanisms include HSC-surrounding cells (including MSCs, neutrophils, megakaryocytes, and macrophages), cytokines (including IL-6 and IL-1B), enzymes (including caspase-1), and β-adrenergic nerve signaling (including increased β2-AR signaling and decreased β3-AR signaling). The red box indicates that the molecule is upregulated with age, and the green box indicates that the molecule is downregulated with age
Paper: Mechanisms and rejuvenation strategies for aged hematopoietic stem cells. Xia Li, et al. J Hematol Oncol. 2020;13:31. PMC7137344, F1
Pathway figure: Functional alterations and HSC aging mechanisms
